CPP3 (SGD:S000007234)
GO-CAM causal activity model. Organism: Saccharomyces cerevisiae S288C.

Annotated activities:
- CPP3 has no recorded molecular function [GO_REF:0000015]
- CPP3 has no recorded biological process [GO_REF:0000015]
Other statements:
- CPP3 (located in cell periphery) [PMID 26928762]